3-acetyldeoxynivalenol
Homo sapiens, Comparative Toxicogenomics Database, MeSH C043247

3-acetyldeoxynivalenol results in decreased activity of protein:
- AR, PPARG, THRB (PMID 27481073)

3-acetyldeoxynivalenol results in increased expression of mRNA:
- ATF6, ERN1 (PMID 20682335)
- CXCL8 (PMID 23792671)

3-acetyldeoxynivalenol results in increased secretion of protein:
- CXCL8 (PMID 23792671)

3-acetyldeoxynivalenol results in increased phosphorylation of protein:
- EIF2A (PMID 20682335)

3-acetyldeoxynivalenol results in decreased expression of mRNA:
- HSPA5 (PMID 20682335)

Interactions in context:
- [15-acetyldeoxynivalenol co-treated with 3-acetyldeoxynivalenol co-treated with deoxynivalenol co-treated with zearalenol co-treated with Zearalenone] results in decreased activity of AR protein (PMID 27481073)
- [15-acetyldeoxynivalenol co-treated with 3-acetyldeoxynivalenol co-treated with deoxynivalenol] results in decreased activity of AR protein (PMID 27481073)
- [15-acetyldeoxynivalenol co-treated with 3-acetyldeoxynivalenol co-treated with deoxynivalenol co-treated with zearalenol co-treated with Zearalenone] results in decreased activity of THRB protein (PMID 27481073)

Effects on cell and tissue processes:
- [15-acetyldeoxynivalenol co-treated with 3-acetyldeoxynivalenol co-treated with deoxynivalenol co-treated with zearalenol co-treated with Zearalenone] results in increased nuclear estrogen receptor activity (PMID 27481073)
- 3-acetyldeoxynivalenol results in increased nuclear estrogen receptor activity (PMID 27481073)
